hsa-miR-208b-3p
Homo sapiens, miRTarBase

Content: experimentally tested microRNA to target interactions; genes are those of the organism named

Repressed targets with strong evidence (4):
- CACNA1C (calcium voltage-gated channel subunit alpha1 C): Luciferase reporter assay; PMID 27545043
- CACNB2 (calcium voltage-gated channel auxiliary subunit beta 2): Luciferase reporter assay; PMID 27545043
- QKI (QKI, KH domain containing RNA binding): Luciferase reporter assay; PMID 28283792; Luciferase reporter assay; PMID 28283792
- CDKN1A (cyclin dependent kinase inhibitor 1A): qRT-PCR, Luciferase reporter assay, Western blot; Luciferase reporter assay, Microarray, qRT-PCR, Western blot (site GUCUUA); PMID 20190813, 26044724

Weak evidence from HITS-CLIP, PMID 19536157 (1):
- NLN (neurolysin)

Weak evidence from HITS-CLIP, PMID 23313552 (3):
NRIP1, UTP18, FGD4

Weak evidence from HITS-CLIP, PMID 23824327 (4):
- DGKG (diacylglycerol kinase gamma)
- MAPK10 (mitogen-activated protein kinase 10)
- ARHGAP12 (Rho GTPase activating protein 12)
- WWC2 (WW and C2 domain containing 2)

Weak evidence from HITS-CLIP, PMID 27418678 (2):
- PSMB9 (proteasome 20S subunit beta 9)
- LEP (leptin)

Weak evidence from PAR-CLIP, PMID 20371350 (5):
- CPEB2 (cytoplasmic polyadenylation element binding protein 2)
- EIF2AK4 (eukaryotic translation initiation factor 2 alpha kinase 4)
- UBE2V2 (ubiquitin conjugating enzyme E2 V2)
- GXYLT1 (glucoside xylosyltransferase 1)
- UBN2 (ubinuclein 2)

Weak evidence from PAR-CLIP, PMID 21572407 (4):
AXIN2, MDM2, PPP6C, YTHDF1

Weak evidence from PAR-CLIP, PMID 22012620 (4):
ASAP3, BKGD, INIP, RPS4Y1

Weak evidence from PAR-CLIP, PMID 22100165 (3):
- CELF1 (CUGBP Elav-like family member 1)
- IQGAP2 (IQ motif containing GTPase activating protein 2)
- TMT1A (thiol methyltransferase 1A)

Weak evidence from PAR-CLIP, PMID 22291592 (1):
SUGT1

Weak evidence from PAR-CLIP, PMID 23446348 (4):
H2AC7, RAB5C, EIF4A2, H3C2

Weak evidence from PAR-CLIP, PMID 23592263 (7):
APOBEC3F LIN54 PAQR5 SIKE1 SSRP1 TUBB2A ZNF844

Weak evidence from PAR-CLIP, PMID 26701625 (2):
- TUBB (tubulin beta class I)
- AMBRA1 (autophagy and beclin 1 regulator 1)

Weak evidence from PAR-CLIP, PMID 27292025 (5):
PMAIP1, ZNF107, WASHC2C, BCL2L11, ASAP1
